Pathway figure: Canonical PPAR signaling pathway
Paper: Validation of a Genomics-Based Hypothetical Adverse Outcome Pathway: 2,4-Dinitrotoluene Perturbs PPAR Signaling Thus Impairing Energy Metabolism and Exercise Endurance. Mitchell S. Wilbanks, et al. Toxicol Sci. 2014 Sep 1;141(1):44-58. PMC4833098, F3
Candidate Homo sapiens genes, from OCR of the figure and alias matching: ACD, PLTP, CPT2, UCP1, ILK, UBC, AQP7, LPL
Candidate Mus musculus genes, from OCR of the figure and alias matching: Acd, Apo, Pltp, Fabp3, Cpt2, Ucp1, Ilk, Ubc, Aqp7, Lpl

Caption: Transcript expression within KEGG canonical PPAR signaling pathway derived from liver tissue of mice. Expression profiles represent: (A) WT 2,4-DNT-exposed, (B) PPARα (-/-) 2,4-DNT-exposed, or (C) PPARα (-/-) vehicle-exposed experimental treatments with fold change values calculated relative to WT, vehicle-exposed animals. Blue highlighted boxes represent transcripts having significantly decreased expression relative to WT vehicle-exposed animals. Red highlighted boxes represent transcripts having significantly increased expression relative to WT vehicle-exposed animals. Gene names are listed in Table .
